Protein: TBX3 (T-box transcription factor 3)
Organism: Homo sapiens
Source: PhosphoSitePlus regulatory sites
Protein type: DNA-binding; Transcription factor
UniProt: O15119

Modified sites with a known effect (1):
- S719 phosphorylation: AEKEAATsELQSIQR | function: protein stabilization; intracellular localization | process: cell motility, induced; transcription, inhibited | note: TBX3 S719E promotes transcriptional repression of E-cadherin | PMID 25595898
